BMP3 (Homo sapiens): relations recorded in Comparative Toxicogenomics Database

BMP3 is affected by 4,4'-sulfonyldiphenol [PMID 31601247]; aflatoxin B1 [PMID 27153756]; benzo[a]pyrene [PMID 27901495]; ethylparaben [PMID 37690743]; fulvestrant [PMID 31601247]; lead(0) [PMID 31636367]; methylarsonous acid [PMID 22108045]; rotenone [PMID 29955902]; sodium arsenite [PMID 28589171]; valproic acid [PMID 29154799]; zearalenone [PMID 36828454].